Regulon: PerR regulon
Organism: Streptococcus thermophilus CNRZ1066
Source: RegPrecise 3
Regulator type: Transcription factor
Regulation mode: repressor
Size: 12 genes in 4 operons
Method: comparative genomics reconstruction; positions are relative to the first gene's start codon
Biological process: Iron homeostasis; Manganese homeostasis; Oxidative stress response
Effector: Iron ion, (Fe2+); Manganese ion, (Mn2+); Hydrogen peroxide
Regulator family: FUR
Regulator locus tag: str0724
Regulog: PerR - Streptococcaceae

Regulated operons:
- mgrA-perR. Site: TTATAAATATTTTAA at -59 (score 5.2). Genes: mgrA (str0723): Non-specific DNA-binding protein / Iron-binding ferritin-like antioxidant protein / Ferroxidase (EC 1.16.3.1); perR (str0724): Peroxide stress response transcriptional regulator PerR, Fur family.
- pcl. Sites: TTGTAATCAATCTAA at -65 (score 4.9); TTATAATGATTCTAA at -30 (score 5.9). Genes: pcl (str0552): Predicted membrane protein.
- sufC-sufD-sufS-sufE-sufB. Site: TTATAATGATTATAA at -96 (score 5.9). Genes: sufC (str0164): Iron-sulfur cluster assembly ATPase protein SufC; sufD (str0165): Iron-sulfur cluster assembly protein SufD; sufS (str0166): Cysteine desulfurase (EC 2.8.1.7), SufS subfamily; sufE (str0167): Predicted iron-sulfur cluster assembly scaffold protein; sufB (str0168): Iron-sulfur cluster assembly protein SufB.
- fatD-fatC-fatA-fatB. Sites: TTTGATTTATTATAA at -188 (score 4.8); TTATACTTATTCTTA at -159 (score 4.8); TTAGAATGATTCTTA at -136 (score 5.5). Genes: fatD (str1028): Ferrichrome ABC transporter, permease protein 2; fatC (str1027): Ferrichrome ABC transporter, permease protein 1; fatA (str1026): Ferrichrome ABC transporter, ATP-binding protein; fatB (str1025): Ferrichrome ABC transporter, substrate-binding protein.
